# Isopropyl malate synthase htyA (gene HTYA, UniProt K0E4E5, HMDBP12313); also called L-homotyrosine biosynthetic cluster protein A

Organism: Aspergillus sp. ATCC 58397
EC: 2.3.3.13
Specific function: Isopropyl malate synthase; part of the gene cluster that mediates the de novo generation of L-homotyrosine from acetyl-CoA and 4-hydroxyphenyl-pyruvate (PubMed:22998630). L-homotyrosine is a building block of echinocandin B, a fungal lipidated cyclic hexapeptide that acts as an antifungal agent (PubMed:22998630). L-homotyrosine 4-hydroxyphenyl-pyruvate first undergoes an aldol-type condensation by htyA with the C-2 of acetyl-CoA followed by the release of CoA to form 2-(4-hydroxybenzyl)-malate (PubMed:22998630). This is followed by isomerization of 2-(4-hydroxy-benzyl)-malate to 3-(4-hydroxybenzyl)-malate by htyD (PubMed:22998630). Thereafter, 3-(4-hydroxybenzyl)-malate undergoes decarboxylation and oxidation to form 2-oxo-4-(4-hydroxybenzyl)butanoic acid, coupled to reduction of NAD(+) to NADH by htyC (PubMed:22998630). The product then undergoes transamination catalyzed by htyB to form L-homotyrosine (PubMed:22998630).
Domains: HMGL-like (PF00682)

## Associated metabolites
4-Hydroxybenzyl; Echinocandin B

## Gene Ontology
Biological process: carboxylic acid metabolic process
Molecular function: 2-isopropylmalate synthase activity

## References
PMID 22998630, PMID 29352089